MNXR118607: hydroxyacid-oxoacid transhydrogenase

Reaction: (R)-2-hydroxyglutarate (MNXM1094088) + succinate semialdehyde (MNXM172) = 2-oxoglutarate (MNXM1368744) + 4-hydroxybutanoate (MNXM728793)
Mass and charge balanced.
EC numbers: 1.1.99.24 (hydroxyacid-oxoacid transhydrogenase)

The same reaction in each source database:
- MetaCyc RXN-14300: 2-oxoglutarate + 4-hydroxybutanoate => succinate semialdehyde + (R)-2-hydroxyglutarate
- Rhea 24734: 4-hydroxybutanoate + 2-oxoglutarate = (R)-2-hydroxyglutarate + succinate semialdehyde
- SABIO-RK 10878: 2-Oxoglutarate + 4-Hydroxybutanoate = Succinate semialdehyde + (R)-2-Hydroxyglutarate
- ModelSEED rxn40978: 2-Oxoglutarate + 4-Hydroxybutanoate = 4-Oxobutanoate + (R)-2-Hydroxyglutarate
